MNXR173597: (S)-2-hydroxypropylphosphonate,NADH:oxygen epoxidase

Reaction: NADH + H(+) + (S)-2-hydroxypropylphosphonate + O2 = (1R,2S)-epoxypropylphosphonate + NAD(+) + 2 H2O
Mass and charge balanced.
EC numbers: 1.14.19.7 (Transferred entry: 1.11.1.23)

The same reaction in each source database:
- ModelSEED rxn15827 ((S)-2-hydroxypropylphosphonate,NADH:oxygen epoxidase; (S)-2-hydroxypropylphosphonate epoxidase; (S)-2-hydroxypropylphosphonic acid epoxidase; 2-hydroxypropylphosphonic acid epoxidase; Fom4; HPP epoxidase; HppE; R08863): NADH + O2 + H+ + 2-Hydroxypropylphosphonate = 2 H2O + NAD + Fosfomycin
